ANKRD36BP1: innate immunity interactions
Curated in InnateDB. Organism: Homo sapiens.

- TRIM23 interacts with ANKRD36BP1 (physical association). two hybrid, PMID 25416956